DPYD substrates, human
GO-CAM causal activity model. Organism: Homo sapiens.

Activities:
1. dihydropyrimidine dehydrogenase (NADP+) activity, enabled by DPYD [PMID 8083224]
   input: thymine [PMID 8083224]
   part of: TMP catabolic process [PMID 8083224]

2. dihydropyrimidine dehydrogenase (NADP+) activity, enabled by DPYD [PMID 8083224]
   input: uracil [PMID 8083224]
   part of: UMP catabolic process [PMID 8083224]

3. dihydropyrimidine dehydrogenase (NADP+) activity, enabled by DPYD [PMID 8083224]
   input: 5-fluorouracil [PMID 8083224]
   part of: xenobiotic catabolic process [PMID 8083224]

Gene products: DPYD